MIBiG BGC0001099: kalimantacin A

Organism: Pseudomonas fluorescens (NCBI taxon 294)
Biosynthetic class: NRPS, Type I; PKS, Type I
Locus: GU479979.1. Evidence linking the locus to the compound: Knock-out studies
Annotation: completeness complete, quality questionable.

Compounds
- kalimantacin A: C30H48N2O7, 548.3462 Da; SMILES CC(C\C=C\C=C/CCC(=C)CC(C)C\C(C)=C\C(O)=O)CC(=O)CC(O)CNC(=O)C(C)C(C)OC(N)=O; bioactivity: antibacterial; database ids npatlas:NPA015478, pubchem:197707

Genes, in cluster order
- bat1 (ADD82939.1; 2239 aa, + strand): Bat1. role: scaffold biosynthesis (shown by knock-out); domain order GNAT - PP-binding - PKS_KS(Trans-AT-KS) - Trans-AT_docking - PKS_KR - cMT - PP-binding
- bat2 (ADD82940.1; 8013 aa, + strand): Bat2. role: scaffold biosynthesis; domain order Condensation_LCL - AMP-binding - PP-binding - PKS_KS(Trans-AT-KS) - Trans-AT_docking - PKS_KR - PP-binding - PKS_KS(Trans-AT-KS) - Trans-AT_docking - PKS_DHt - PKS_KR - PP-binding - PKS_KS(Trans-AT-KS) - Trans-AT_docking - ACP_beta - ACP_beta - ACP_beta - PKS_KS(Trans-AT-KS) - Trans-AT_docking - PKS_DH2 - PKS_KR - PKS_PP - PKS_KS(Trans-AT-KS) - Trans-AT_docking - PKS_KR - PKS_PP - PKS_KS(Trans-AT-KS)
- bat3 (ADD82941.1; 5149 aa, + strand): Bat3. role: scaffold biosynthesis (shown by knock-out); domain order PKS_DH2 - ACP - PKS_KS(Trans-AT-KS) - Trans-AT_docking - PKS_DH2 - PKS_KR - ACP - PKS_KS(Trans-AT-KS) - Trans-AT_docking - ACP_beta - ACP_beta - ECH - PKS_KS(Trans-AT-KS) - Trans-AT_docking - ACP_beta - PKS_KS(Trans-AT-KS) - Trans-AT_docking - ACP_beta
- batA (ADD82942.1; 84 aa, + strand): BatA. role: tailoring; domain order PP-binding
- batB (ADD82943.1; 405 aa, + strand): BatB. role: tailoring; domain order PKS_KS(Enediyne-KS)
- batC (ADD82944.1; 420 aa, + strand): BatC. role: tailoring (shown by knock-out); domains Chal_sti_synt_N
- batD (ADD82945.1; 258 aa, + strand): BatD. role: tailoring; domain order ECH
- batE (ADD82946.1; 250 aa, + strand): BatE. role: tailoring; domain order ECH
- batF (ADD82947.1; 582 aa, + strand): BatF. role: tailoring (shown by knock-out); domains Carbam_trans_N
- batG (ADD82948.1; 396 aa, + strand): BatG. role: resistance/immunity (shown by knock-out; heterologous expression)
- batH (ADD82949.1; 321 aa, + strand): BatH. role: scaffold biosynthesis; domain order PKS_AT
- batI (ADD82950.1; 265 aa, + strand): BatI. predicted role: biosynthetic, additional; domain order ACPS
- batJ (ADD82951.1; 288 aa, + strand): BatJ. role: scaffold biosynthesis; domain order PKS_AT
- batK (ADD82952.1; 458 aa, + strand): BatK. role: tailoring (shown by knock-out)
- batL (ADD82953.1; 721 aa, + strand): BatL
- batM (ADD82954.1; 311 aa, + strand): BatM. role: activation / processing (shown by knock-out); domain order PKS_KR
- batN (ADD82955.1; 255 aa, + strand): BatN. predicted role: biosynthetic, additional
- batO (ADD82956.1; 103 aa, + strand): BatO
- batP (ADD82957.1; 859 aa, + strand): BatP. predicted role: biosynthetic, additional; domain order Aminotran_3
- batQ (ADD82958.1; 483 aa, + strand): BatQ. domain order LPG_synthase_C
- batR (ADD82959.1; 437 aa, + strand): BatR. predicted role: biosynthetic, additional; domains DAO
- batS (ADD82960.1; 557 aa, + strand): BatS. domain order cAT
- batT (ADD82961.1; 261 aa, + strand): BatT. predicted role: biosynthetic, additional
- batU (ADD82962.1; 342 aa, + strand): BatU. predicted role: other
- batV (ADD82963.1; 378 aa, + strand): BatV
- batW (ADD82964.1; 273 aa, + strand): BatW
- batX (ADD82965.1; 85 aa, + strand): BatX. predicted role: biosynthetic, additional; domain order PP-binding
- batY (ADD82966.1; 578 aa, + strand): BatY. predicted role: biosynthetic, additional; domain order CAL_domain
- batZ (ADD82967.1; 347 aa, + strand): BatZ

Assembly line
Module 0 on bat1 (PKS trans at starter): ACP
Module 1 on bat1 (PKS trans at): ketosynthase - ketoreductase (stereochemistry A) - methyltransferase - ACP
Module 2 on bat2 (NRPS type1): condensation - adenylation selecting glycine [Structure-based inference]
Module 3 on bat2 (PKS trans at): ketosynthase - ketoreductase (stereochemistry A) - ACP
Module 4 on bat2 (PKS trans at): ketosynthase - ketoreductase (stereochemistry A) - ACP
Module 5 on bat2 (PKS trans at): ketosynthase - ACP
Module 6 on bat2 (PKS trans at): ketosynthase - ketoreductase (stereochemistry A) - dehydratase - ACP
Module 7 on bat2 (PKS trans at): ketosynthase - ketoreductase (stereochemistry B) - dehydratase - ACP
Module 8 on bat3 (PKS trans at): ketosynthase - ketoreductase (stereochemistry A) - dehydratase - ACP
Module 9 on bat3 (PKS trans at): ketosynthase - ACP
Module 10 on bat3 (PKS trans at): ketosynthase - ACP
Module 11 on bat3 (PKS trans at): ketosynthase - ACP

References: PMID 20189105, PMID 21035728